Oxidative Stress Pathway (SBML model, repository sybila/biodivine-boolean-models)

Publication: PMID 23134720

Oxidative stress is a consequence of normal and abnormal cellular metabolism and is linked to the development of human diseases. The effective functioning of the pathway responding to oxidative stress protects the cellular DNA against oxidative damage; conversely the failure of the oxidative stress response mechanism can induce aberrant cellular behavior leading to diseases such as neurodegenerative disorders and cancer. Thus, understanding the normal signaling present in oxidative stress response pathways and determining possible signaling alterations leading to disease could provide us with useful pointers for therapeutic purposes. Using knowledge of oxidative stress response pathways from the literature, we developed a Boolean network model whose simulated behavior is consistent with earlier experimental observations from the literature. Concatenating the oxidative stress response pathways with the PI3-Kinase-Akt pathway, the oxidative stress is linked to the phenotype of apoptosis, once again through a Boolean network model. Furthermore, we present an approach for pinpointing possible fault locations by using temporal variations in the oxidative stress input and observing the resulting deviations in the apoptotic signature from the normally predicted pathway. Such an approach could potentially form the basis for designing more effective combination therapies against complex diseases such as cancer. RESULTS: In this paper, we have developed a Boolean network model for the oxidative stress response. This model was developed based on pathway information from the current literature pertaining to oxidative stress. Where applicable, the behaviour predicted by the model is in agreement with experimental observations from the published literature. We have also linked the oxidative stress response to the phenomenon of apoptosis via the PI3k/Akt pathway. CONCLUSIONS: It is our hope that some of the additional predictions here, such as those pertaining to the oscillatory behaviour of certain genes in the presence of oxidative stress, will be experimentally validated in the near future. Of course, it should be pointed out that the theoretical procedure presented here for pinpointing fault locations in a biological network with feedback will need to be further simplified before it can be even considered for practical biological validation.

Compartments: extracellular; cytosol

Species
- Stress [extracellular]: symbol S_16; fixed. Oxidative Stess
- Bad [cytosol]: symbol S_1; initial 0; levels 0-1. Bcl2 antagonist of cell death Uniprot ID: Q92934 Gene Name: BAD Gene ID: 572
- PI3K [cytosol]: symbol S_2; initial 0; levels 0-1. phosphoinositide-3-kinase catalytic, alpha polypeptide (PIK3CA) UniProt Accession ID: P42336 catalytic, beta polypeptide (PIK3CB) UniProt Accessio
- ARE [cytosol]: symbol S_3; initial 0; levels 0-1. anti-oxidant response element
- PIP3 [cytosol]: symbol S_4; initial 0; levels 0-1. Phosphatidylinositol (3,4,5)-triphosphate.
- PKC [cytosol]: symbol S_5; initial 0; levels 0-1. The protein kinase c family consists of 15 isozymes in humans [49]. Protein Kinase C alpha Uniprot ID: P17252 Gene Name: PRKCA Gene ID:5578
- Ras [cytosol]: symbol S_6; initial 0; levels 0-1. Ras-like Protein UniProt Accession ID: P0CQ42
- Mdm2 [cytosol]: symbol S_7; initial 0; levels 0-1. MDM2 oncogene, E3 ubiquitin protein ligase [Homo sapiens (human)]
- p53 [cytosol]: symbol S_8; initial 0; levels 0-1. Tumor protein p53[Homo sapiens(human)]
- PIP2 [cytosol]: symbol S_9; initial 0; levels 0-1. Phosphatidylinositol-4,5-biphosphate Molecular Formula: C9
- Bcl2 [cytosol]: symbol S_10; initial 0; levels 0-1. B-Cell CLL/lymphoma 2 UniProt ID: P10415 Gene Name: BCL2 Gene ID: 596
- GSK3b [cytosol]: symbol S_11; initial 0; levels 0-1. Glycogen synthase kinase-3 beta UniProt AccessionID: P49841
- Nrf2 [cytosol]: symbol S_12; initial 0; levels 0-1. Nuclear factor erythroid 2-related factor 2 UniProt AccessionID: Q16236
- ATM [cytosol]: symbol S_13; initial 0; levels 0-1. Serine-protein kinase ATM, Ataxia-telangiectasia, mutated (ATM) UniProt ID: Q13315
- Keap1 [cytosol]: symbol S_14; initial 0; levels 0-1. Kelch-Like ECH-Associated Protein 1 UniProt AccessionID: Q14145
- ROS [cytosol]: symbol S_15; initial 0; levels 0-1. Represents reactive oxygen intermediaries/species.
- Akt [cytosol]: symbol S_17; initial 0; levels 0-1. v-akt murine thymoma viral oncogene homolog 1 [Homo sap
- PTEN [cytosol]: symbol S_18; initial 0; levels 0-1. Phosphatase and tensin homolog Also known as: Phosphatidylinositol 3,4,5-trisphosphate 3-phosphatase and dual-specificity protein phosphatase PTEN UniProt ID: P60484
- Bach1 [cytosol]: symbol S_19; initial 0; levels 0-1. BTB and CNC Homology 1, Basic Leucine Zipper Transcription Factor 1 (BACH1) UniProt AccessionID: O14867

Logical rules
- Bad [cytosol]: level 1 if not (S_17 = 1); otherwise 0
   inputs: Akt [cytosol] (inhibits)
   Akt inhibits Bad.
- PI3K [cytosol]: level 1 if S_6 = 1; otherwise 0
   inputs: Ras [cytosol] (activates)
   Ras activates PI3K
- ARE [cytosol]: level 1 if S_12 = 1 and not (S_11 = 1 or S_19 = 1 or S_3 = 1); otherwise 0
   inputs: GSK3b [cytosol] (inhibits), Bach1 [cytosol] (inhibits), ARE [cytosol] (inhibits), Nrf2 [cytosol] (activates)
   ARE is activated by Nrf2 and inhibited by Bach1 or GSK3-beta or ARE.
- PIP3 [cytosol]: level 1 if S_9 = 1 and not (S_18 = 1); otherwise 0
   inputs: PIP2 [cytosol] (activates), PTEN [cytosol] (inhibits)
   PIP3 is generated from PIP2 and inhibited by PTEN.
- PKC [cytosol]: level 1 if S_15 = 1 and (not (S_3 = 1) or not (S_3 = 1)); otherwise 0
   inputs: ROS [cytosol] (activates), ARE [cytosol] (inhibits)
   PKC is activated by ROS when ARE is inactive.
- Ras [cytosol]: level 1 if S_15 = 1; otherwise 0
   inputs: ROS [cytosol] (activates)
   Ras is activated by ROS.
- Mdm2 [cytosol]: level 1 if S_8 = 1 and not (S_13 = 1) or S_17 = 1 and not (S_13 = 1); otherwise 0
   inputs: Akt [cytosol] (activates), p53 [cytosol] (activates), ATM [cytosol] (inhibits)
   Mdm2 is activated by Akt or p53 and inihibited by ATM.
- p53 [cytosol]: level 1 if S_13 = 1 and not (S_7 = 1); otherwise 0
   inputs: Mdm2 [cytosol] (inhibits), ATM [cytosol] (activates)
   p53 is activavted by ATM and inihibited by Mdm2.
- PIP2 [cytosol]: level 1 if S_2 = 1; otherwise 0
   inputs: PI3K [cytosol] (activates)
   PI3K activates PIP2
- Bcl2 [cytosol]: level 1 if not (S_8 = 1 or S_1 = 1); otherwise 0
   inputs: Bad [cytosol] (inhibits), p53 [cytosol] (inhibits)
   BCL2 is activated by p53 and inhibited by Bad.
- GSK3b [cytosol]: level 1 if not (S_17 = 1); otherwise 0
   inputs: Akt [cytosol] (inhibits)
   GSK3b is inhibited by Akt.
- Nrf2 [cytosol]: level 1 if S_5 = 1 or S_17 = 1 or not (S_17 = 1 or S_14 = 1 or S_5 = 1); otherwise 0
   inputs: Akt [cytosol] (activates), Keap1 [cytosol] (inhibits), PKC [cytosol] (activates)
   Nrf2 is activated by Akt and PKC. Nrf2 is inhibited by Keap1.
- ATM [cytosol]: level 1 if S_15 = 1; otherwise 0
   inputs: ROS [cytosol] (activates)
   ROS activates ATM.
- Keap1 [cytosol]: level 1 if S_12 = 1 and not (S_19 = 1) or S_14 = 1 and not (S_19 = 1); otherwise 0
   inputs: Keap1 [cytosol] (activates), Bach1 [cytosol] (inhibits), Nrf2 [cytosol] (activates)
   Keap 1 is activated by Nrf2 or Keap1. Bach1 inactivates Keap1.
- ROS [cytosol]: level 1 if S_16 = 1 and not (S_3 = 1); otherwise 0
   inputs: ARE [cytosol] (inhibits), Stress [extracellular] (activates)
   ROS is activated via Stress, and inhibited by ARE.
- Akt [cytosol]: level 1 if S_4 = 1; otherwise 0
   inputs: PIP3 [cytosol] (activates)
   Akt is activated by PIP3_345.
- PTEN [cytosol]: level 1 if not (S_15 = 1); otherwise 0
   inputs: ROS [cytosol] (inhibits)
   PTEN is inhibited by ROS.
- Bach1 [cytosol]: level 1 if not (S_15 = 1); otherwise 0
   inputs: ROS [cytosol] (inhibits)
   Bach1 is inhibited by ROS.